# Daci_0595 regulon

Organism: Methylibium petroleiphilum PM1
Source: RegPrecise 3
Regulator type: Transcription factor
Size: 4 genes in 1 operons
Method: comparative genomics reconstruction; positions are relative to the first gene's start codon

Regulated operons:
- PF00892-racX-COG1167-phzF. Site: GGCGTGTGTCG-(10)-CAGTACAGATC-(15)-ATTCTGTACTG-(0)-TTAGTGTATTG at -93 (score 15.8). Genes: PF00892 (Mpe_A0184): Permease of the drug/metabolite transporter (DMT) superfamily; racX (Mpe_A0185): Uncharacterized protein YgeA of aspartate/glutamate/hydantoin racemase family; COG1167 (Mpe_A0186): Aspartate aminotransferase (AspB-4) (EC 2.6.1.1); phzF (Mpe_A0187): Phenazine biosynthesis protein PhzF.

Biological process: Metabolite transport
Regulator family: GntR/MocR
Regulator locus tag: Mpe_A0183
Regulog: Daci_0595 - Comamonadaceae
